Pathway figure: Schematic overview of major terpenoid biosynthetic pathways
Paper: Terpene Synthases as Metabolic Gatekeepers in the Evolution of Plant Terpenoid Chemical Diversity. Prema S. Karunanithi, et al. Front Plant Sci. 2019;10:1166. PMC6779861, F1

Caption: Schematic overview of major terpenoid biosynthetic pathways. All terpenoids are derived from two isomeric 5-carbon precursors, isopentenyl diphosphate (IPP), and dimethylallyl diphosphate (DMAPP). In turn, IPP and DMAPP are formed via two pathways, the cytosolic mevalonate (MVA) pathway originating from acetyl-CoA and the pyruvate and glyceraldehyde-3-phosphate (G3P)–derived 2-C-methyl-D-erythritol-4-phosphate (MEP) pathway located in the plastids. However, active transfers of IPP, DMAPP, GPP, and FPP across the plastidial membrane enable some degree of pathway cross-talk. In addition, interconversion of IPP and DMAPP with their respective monophosphate forms IP and DMAP by IP kinase (IPK) and Nudix hydrolase enzymes can impact pathway flux in terpenoid metabolism. Except for isoprene and hemiterpene (C5) biosynthesis, condensation of IPP and DMAPP units generates prenyl diphosphate intermediates of different chain length. Condensation of IPP and DMAPP yields geranyl diphosphate (GPP) as the precursor to monoterpenoids (C10), fusing GPP with an additional IPP affords the sesquiterpenoid (C15) precursor farnesyl diphosphate (FPP), and fusing FPP with IPP generates geranylgeranyl diphosphate (GGPP) en route to diterpenoids (C20). Furthermore, condensation of two FPP or two GGPP molecules forms the central substrates of triterpenoid (C30) and carotenoids (C40), respectively. Terpene synthases (TPS) are key gatekeepers in the biosynthesis of C10–C20 terpenoids, catalyzing the committed scaffold-forming conversion of the respective prenyl diphosphate substrates into a range of hydrocarbon or oxygenated structures. These TPS products can then undergo various oxygenations through the activity of cytochrome P450 monooxygenases (P450), followed by further possible functional decorations, ultimately giving rise to more than 80,000 distinct natural products. AACT, acetoacetyl-CoA thiolase; CMK, 4-diphosphocytidyl-2-C-methyl-D-erythritol kinase; DXR, 1-deoxy-D-xylulose 5-phosphate reductase; DXS, 1-deoxy-D-xylulose 5-phosphate synthase; HDR, (E)-4-hydroxy-3-methyl-but-2-enyl diphosphate reductase; HDS, (E)-4-hydroxy-3-methyl-but-2-enyl diphosphate synthase; HMGR, 3-hydroxy-3-methylglutaryl-CoA reductase; HMGS, 3-hydroxy-3-methylglutaryl-CoA synthase; IDI, isopentenyl diphosphate isomerase; MCT, MEP cytidyltransferase; MDD, mevalonate-5-diphosphate decarboxylase; MDS, 2-C-methyl-D-erythritol 2,4-cyclodiphosphate synthase; MK, mevalonate kinase; P450, cytochrome P450-dependent monooxygenase; PHY, phytoene synthase; PMK, phosphomevalonate kinase; PT, prenyl transferase; SCS, squalene synthase; SQE, squalene epoxidase; TPS, terpene synthase; TTS, triterpene synthase.
